Ortholog: SecD/SecF fusion protein
KEGG ortholog K12257
Symbol: secDF

Pathways
- Quorum sensing (map02024)
- Protein export (map03060)
- Bacterial secretion system (map03070)

Functional classification
- KEGG Orthology (KO) > Brite Hierarchies > Protein families: signaling and cellular processes > Secretion system
- Secretion system > Sec (secretion) system > Prokaryotic Sec-SRP core components

Genes in model organisms
- Bacillus subtilis subsp. subtilis 168: secDF

Cross-references
- COG: COG0342 COG0341
- TC: 2.A.6.4

References
- Bolhuis A et al. SecDF of Bacillus subtilis, a molecular Siamese twin required for the efficient secretion of proteins. J Biol Chem 273:21217-24 (1998) PMID:9694879
